Kinetic measurements of one enzymatic reaction
Drosophila melanogaster: peptide-methionine (S)-S-oxide reductase (EC 1.8.4.11), MsrA (P08761). Source: Drosophila methionine sulfoxide reductase A (MSRA) lacks methionine oxidase activity (PMID 30529269).
  forward direction; rate law Michaelis-Menten; recombinant; 25 °C; concentration(unknown compound) 2.8e-06 M, concentration(Pro-Met(O)-Ala-Ile-Lys-Lys) 0.00025 to 0.005 M, Km(Pro-Met(O)-Ala-Ile-Lys-Lys) 0.00053 M, concentration(1,4-Dithiothreitol) 0.01 M, Vmax 2.667e-06 mol s^-1 g^-1

Reaction: 1,4-Dithiothreitol + Pro-Met(O)-Ala-Ile-Lys-Lys <-> H2O + Oxidized dithiothreitol + Pro-Met-Ala-Ile-Lys-Lys (SABIO-RK)